Regulator: IPO5
Type: protein
Organism: Homo sapiens
Identifier: O00410
Protein name: Importin-5

Targets:
IPO5 up-regulates the activity of DSCAM by relocalization. PMID 30745319
IPO5 up-regulates the activity of DSCAML1 by relocalization. PMID 30745319